Reactions and enzymes of one metabolic pathway
- adenylyl-sulfate reductase (glutathione) (EC 1.8.4.9) [Arabidopsis thaliana APR1, APR2, APR3]; glutathione dehydrogenase (ascorbate) (EC 1.8.5.1) [Homo sapiens CLIC1, GSTO1, GSTO2; Mus musculus Clic1, Gsto1, Gsto2; Saccharomyces cerevisiae S288C GTO1, ECM4; Arabidopsis thaliana DHAR1, DHAR2, DHAR3, DHAR4]: 2 glutathione + dehydroascorbate = glutathione disulfide + ascorbate
   note: natural substrates
   ids: KEGG R01108; MetaCyc 1.8.5.1-RXN; SABIO-RK 1372; BRENDA BR36971
-  (EC 1.6.5); monodehydroascorbate reductase (NADH) (EC 1.6.5.4) [Arabidopsis thaliana MDAR1, MDAR2, MDAR3, MDAR4, MDAR5]: NADH + H+ + 2 monodehydroascorbate = NAD+ + 2 ascorbate
   note: natural substrates
   ids: KEGG R00095; MetaCyc 1.6.5.4-RXN,RXN-3522_WOP; SABIO-RK 677; BRENDA BR36922
-  (EC SPONTANEOUS); L-ascorbate oxidase (EC 1.10.3.3) [Arabidopsis thaliana AAO]; L-ascorbate peroxidase (EC 1.11.1.11) [Arabidopsis thaliana APX1, APX2, APX3, APX5, APX6, APXS, APXT]; catalase-peroxidase (EC 1.11.1.21) [Escherichia coli K-12 katG]: 2 L-ascorbate + H2O2 + 2 H+ = 2 monodehydroascorbate + 2 H2O
   note: A heme protein. Oxidizes ascorbate and low molecular weight aromatic substrates. The monodehydroascorbate radical produced is either directly reduced back to ascorbate by |FRAME: 1.6.5.4-RXN "EC 1.6.5.4 [monodehydroascorbate reductase (NADH)]"| or undergoes non-enzymatic disproportionation to ascorbate and dehydroascorbate.  The overall reaction catalyzed by the enzyme is  |FRAME: RXN-12440|; natural substrates
   ids: MetaCyc RXN-3521,RXN-3541; BRENDA BR40498,BR40500
-  (EC SPONTANEOUS); L-ascorbate peroxidase (EC 1.11.1.11) [Arabidopsis thaliana APX1, APX2, APX3, APX5, APX6, APXS, APXT]: 2 monodehydroascorbate = L-ascorbate + L-dehydroascorbate
   note: spontaneous   second step of two-step reaction (R00644, R09540+R03186); In this reaction the ascorbyl radical anion |FRAME: CPD-318| undergoes a spontaneous disproportionation reaction producing |FRAME: L-DEHYDRO-ASCORBATE| and |FRAME: ASCORBATE| (in |CITS: [11020669][16784232][17222174]|).; natural substrates
   ids: KEGG R03186; MetaCyc RXN-3523; BRENDA BR49584
-  (EC 1.6.5); monodehydroascorbate reductase (NADH) (EC 1.6.5.4) [Arabidopsis thaliana MDAR1, MDAR2, MDAR3, MDAR4, MDAR5]: NADPH + monodehydroascorbate = NADP+ + ascorbate
   note: natural substrates
   ids: MetaCyc RXN-3522; BRENDA BS259465
Gene names in square brackets are Swiss-Prot proteins with that EC number.

Pathway: ascorbate glutathione cycle (MetaCyc pathway; reactions matched in BKMS-react)